# Cytochrome P450 27C1 (gene CYP27C1, UniProt Q4G0S4, HMDBP08629, locus 2q14.3)

Organism: Homo sapiens
EC: 1.14.19.53
Location: Membrane (Potential)
General function: Involved in monooxygenase activity
Domains: p450 (PF00067)

## Associated metabolites
Heme

## Gene Ontology
Function: iron ion binding; electron carrier activity; ion binding; monooxygenase activity; heme binding; cation binding; metal ion binding; binding; catalytic activity; transition metal ion binding; oxidoreductase activity
Process: metabolic process; oxidation reduction

## References
PMID 14702039, PMID 15815621, PMID 15489334